Pathway figure: Schematic presentation of mechanotransduction and inflammasome signaling
Paper: Cells under stress: The mechanical environment shapes inflammasome responses to danger signals. Hemant Joshi, et al. J Leukoc Biol. ;106(1):119-125. PMC6784827, F1
Text mining of the figure suggests these Homo sapiens genes: SYK, RHOA, PKN2, PKN1, AIM2, NLRP3
Text mining of the figure suggests these Mus musculus genes: Syk, Rhoa, Pkn2, Pkn1, Aim2, Nlrp3

Caption: The inflammasome is activated through pattern recognition receptors that provide signal 1, inducing expression of pro-IL-1β, pro-IL-18 and inflammasome components. Danger-associated molecules provide signal 2, initiating inflammasome receptor oligomerization, which activates caspase-1 through the adaptor protein ASC. Active caspase-1 cleaves pro-IL-1β and pro-IL-18, releasing the mature, bio-active forms of IL-1β and IL-18.The inflammasome pathway is regulated by cytoskeleton-mediated mechanotransduction. Cell adhesion based mechanotransduction activates ASC by Pyk2 and FAK to enhance NLRP3, NLRC4 and AIM2 activity, whereas cell adhesion can inhibit the pyrin inflammasome through activation of the GTPase RhoA via FAK. The NRLP3 inflammasome is also regulated by direct interactions with F-actin and the intermediate filament protein vimentin. Mechanical forces, including those exerted by changes in tissue stiffness and ECM, can thus be translated through cell adhesion sites to modulate inflammasome activity in multiple cells types.
